Pentose phosphate pathway in Archaeoglobus fulgidus (strain ATCC 49558 / DSM 4304 / JCM 9628 / NBRC 100126 / VC-16)

Class: Carbohydrate degradation

Sub-pathway: D-ribose 5-phosphate from D-ribulose 5-phosphate (non-oxidative stage)
Step 1 of 1: Ribose-5-phosphate isomerase A, gene rpiA (AF_0943), UniProt O29319, EC 5.3.1.6
  aldehydo-D-ribose 5-phosphate = D-ribulose 5-phosphate [RHEA:14657]
  Evidence for the pathway: by sequence model
